Drug: Sinecatechins (USAN)
KEGG drug D08997
Also called: Veregen (TN)

[Properties]
- Source: Camellia sinensis

[Efficacy]
- Antiviral

[Diseases]
- Condylomata acuminata

[Classification]
- Anatomical Therapeutic Chemical (ATC) classification > D DERMATOLOGICALS > D06 ANTIBIOTICS AND CHEMOTHERAPEUTICS FOR DERMATOLOGICAL USE > D06B CHEMOTHERAPEUTICS FOR TOPICAL USE > D06BB Antivirals > D06BB12 Sinecatechins
- USP drug classification > Dermatological Agents > Dermatological Agents, Other > Warts and Actinic Keratosis Agents > Sinecatechins
- Antimicrobials > Antivirals > Others > Natural product
- Antimicrobials abbreviations > Antivirals > Others > Natural product
- New drug approvals in the USA [br08319.html] > New molecular entities and new therapeutic biological products
- New drug approvals in the USA, Europe and Japan [br08328.html] > Approval dates by FDA, EMA and PMDA

[Comment]
- Flavonoid
- Treatment of external genital and perianal warts
- ATC code: D06BB12
- Product: D08997<US>

[Cross-references]
- CAS: 811420-59-4
- PubChem: 96025680
